Disease: endometrial cancer
Species: Homo sapiens
Database: PhosphoSitePlus disease-associated sites

Proteins with increased modification (1):
- PAK4 (p21 (RAC1) activated kinase 4): S474-p increased (nuclear p-Pak4, pathogenesis of endometrial cancer especially in postmenopausal women); PMID 26218748
